Organism: Clostridiales bacterium 1_7_47_FAA
Source: RegPrecise 3
Regulator type: Transcription factor
Regulation mode: repressor (activator)
Size: 7 genes in 3 operons
Method: comparative genomics reconstruction; positions are relative to the first gene's start codon

Regulated operons:
Operon argF
  Sites: ATGCATAAAGATGCAT at -66 (score 5); ATGCATAAATATTAAT at -56 (score 5.1)
  argF (Cbac1_010100019645): Ornithine carbamoyltransferase (EC 2.1.3.3)
Operon argC-GNAT-argJ-argB-argD
  Sites: TTTCATAAATATACAA at -278 (score 5.2); ATGTATAATTATGAAA at -195 (score 5.5); ATGAAGAAATATGAAT at -58 (score 4.5)
  argC (Cbac1_010100015913): N-acetyl-gamma-glutamyl-phosphate reductase (EC 1.2.1.38)
  GNAT (Cbac1_010100015918): Acetyltransferase, GNAT family (EC 2.3.1.-)
  argJ (Cbac1_010100015923): Glutamate N-acetyltransferase (EC 2.3.1.35) / N-acetylglutamate synthase (EC 2.3.1.1)
  argB (Cbac1_010100015928): Acetylglutamate kinase (EC 2.7.2.8)
  argD (Cbac1_010100015933): Acetylornithine aminotransferase (EC 2.6.1.11)
Operon argG
  Sites: TTTCATAATTATACAT at -136 (score 5.5); TTGTATATTTATGAAA at -53 (score 5.2)
  argG (Cbac1_010100015903): Argininosuccinate synthase (EC 6.3.4.5)

Regulon: ArgR regulon
Biological process: Arginine biosynthesis
Effector: Arginine
Regulator family: ArgR
Regulator locus tag: Cbac1_010100006057
Regulog: ArgR - Clostridia-3
